Cd96 (MGI:MGI:1934368)
GO-CAM causal activity model. Organism: Mus musculus.

Annotated activities:
- Cd96 acts causally upstream of or within negative regulation of natural killer cell cytokine production [PMID 24658051]
- Cd96 acts causally upstream of or within negative regulation of type II interferon production [PMID 24658051]
- Cd96 acts causally upstream of or within cell-matrix adhesion [PMID 17847009]
- Cd96 acts causally upstream of or within response to lipopolysaccharide [PMID 24658051]
- Cd96 acts causally upstream of or within cytokine production involved in inflammatory response (occurs in natural killer cell) [PMID 24658051]
- Cd96 has protein binding [PMID 24658051]
Other statements:
- Cd96 (located in cytoplasm) [PMID 17847009]